# kisspeptin receptor
Class: G protein-coupled receptor
Family: Kisspeptin receptor
Genes: human KISS1R; mouse Kiss1r; rat Kiss1r

Ligands:
1. Endogenous: kisspeptin-10 [KISS1] (agonist, full agonist, selective; pKi 8.6-10.4; human; PMID 11385580, 11457843)
2. Endogenous: kisspeptin-13 [KISS1] (agonist, full agonist, selective; pKi 8.4; human; PMID 11457843)
3. Endogenous: kisspeptin-14 [KISS1] (agonist, full agonist; pKi 8.8; human; PMID 11457843)
4. Endogenous: kisspeptin-54 [KISS1] (agonist, full agonist, selective; pKi 8.8-9.5; human; PMID 11385580, 11457843)
5. 4-fluorobenzoyl-FGLRW-NH2 (agonist, full agonist, selective; pEC50 9.2; human; PMID 18302161)
6. TAK-448 (agonist, selective; pEC50 8.3; human; PMID 27589480)
7. [125I]Tyr45-kisspeptin-15 (agonist, full agonist; pKd 10.0; human; PMID 11385580)
8. [125I]kisspeptin-10 (human) (agonist, full agonist; pKd 8.7; human; PMID 11457843)
9. [125I]kisspeptin-13 (human) (agonist, full agonist; pKd 9.7; human; PMID 17023533)
10. [125I]kisspeptin-14 (human) (agonist, full agonist; human; PMID 17023533)
11. [125I]kisspeptin-54 (human) (agonist, full agonist; pKd 10.0; human; PMID 11385580)
12. [d-Tyr-14C]TAK-448 (agonist; human; PMID 30044673)
13. [dY]1KP-10 (agonist, full agonist, selective; pIC50 8.4; mouse; PMID 19934405)
14. kisspeptin-10 [KISS1] (agonist, full agonist; pKi 8.8; rat; PMID 11457843)
15. kisspeptin-13 [KISS1] (agonist, full agonist; pKi 8.7; rat; PMID 11457843)
16. kisspeptin-14 [KISS1] (agonist, full agonist; pKi 8.7; rat; PMID 11457843)
17. kisspeptin-15 (agonist, full agonist; pKi 10.0; human; PMID 11385580)
18. kisspeptin-28 (agonist, full agonist; pEC50 8.8; human; PMID 11457843)
19. kisspeptin-54 [KISS1] (agonist, full agonist; pKi 8.7; rat; PMID 11457843)
20. kisspeptin-9 (agonist, full agonist; pKi 7.0; human; PMID 11385580)
21. peptide 234 (antagonist, selective; human; PMID 19321788)